helicase MOV-10
KEGG ortholog K18422
Symbol: MOV10
EC: 5.6.2.5

[Functional classification]
- KEGG Orthology (KO) > Brite Hierarchies > Protein families: genetic information processing > Messenger RNA biogenesis
- KEGG Orthology (KO) > Brite Hierarchies > Protein families: genetic information processing > Chromosome and associated proteins
- Enzymes > 5. Isomerases > 5.6  Isomerases altering macromolecular conformation > 5.6.2  Enzymes altering nucleic acid conformation > 5.6.2.5  RNA 5'-3' helicase
- Messenger RNA biogenesis > Eukaryotic type > mRNA surveillance and transport factors > mRNA cycle factors > Common to processing body (P body) and stress granule
- Chromosome and associated proteins > Eukaryotic type > Gene silencing > microRNA pathway > Other gene silencing proteins

[Genes in model organisms]
- Homo sapiens (human): MOV10
- Mus musculus (house mouse): Mov10
- Drosophila melanogaster (fruit fly): Mov10
- Arabidopsis thaliana (thale cress): SDE3
- Rattus norvegicus (rat): Mov10
- Danio rerio (zebrafish): mov10b.2, mov10b.1, mov10a
- Oryza sativa japonica (Japanese rice): 4331698

[Cross-references]
- GO: 0032574

[References]
- Meister G et al. Identification of novel argonaute-associated proteins. Curr Biol 15:2149-55 (2005) doi:10.1016/j.cub.2005.10.048
